# NEDD8-conjugating enzyme UBE2F (gene UBE2F, UniProt Q1RMW1, BMDBP00968)

Organism: Bos taurus
Type: enzyme
EC: 2.3.2.34
General function: Involved in ATP binding
Specific function: Accepts the ubiquitin-like protein NEDD8 from the UBA3-NAE1 E1 complex and catalyzes its covalent attachment to other proteins. The specific interaction with the E3 ubiquitin ligase RBX2, but not RBX1, suggests that the RBX2-UBE2F complex neddylates specific target proteins, such as CUL5.

## Associated metabolites
L-Lysine

## Pathways
Protein modification; Protein neddylation